Drug: Ropidoxuridine (INN/USAN)
KEGG drug D08992

## Properties
* Formula: C9H11IN2O4
* Exact mass: 337.9764
* Mol weight: 338.10

## Efficacy
* Antineoplastic, Antimetabolite

## Cross-references
* CAS: 93265-81-7
* PubChem: 96025675
* LigandBox: D08992
